Curated chemical-gene interactions, Comparative Toxicogenomics Database
Organism: organism not stated

The compound binds to protein:
- PPARA (PMID 16226225)

The compound results in increased activity of protein:
- PPARA (PMID 22653878)

Compound: Clofibric Acid (MeSH D002995)
